L-threonine degradation via oxydo-reductase pathway in Sinorhizobium fredii (strain NBRC 101917 / NGR234)

Class: Amino-acid degradation

Sub-pathway: glycine from L-threonine
Step 1 of 2: L-threonine 3-dehydrogenase, gene tdh (NGR_c22690), UniProt C3MFH1, EC 1.1.1.103
  L-threonine + NAD(+) = (2S)-2-amino-3-oxobutanoate + NADH + H(+) [RHEA:13161]
  Cofactors: Zn(2+)
  Location: Cytoplasm
  Evidence for the pathway: by sequence model
